Organism: Salmonella typhimurium (strain LT2 / SGSC1412 / ATCC 700720)

Sub-pathway: 5-aminolevulinate from L-glutamyl-tRNA(Glu)
Step 1 of 2: Glutamyl-tRNA reductase, gene hemA (STM1777), UniProt P0A1Q6, EC 1.2.1.70
  (S)-4-amino-5-oxopentanoate + tRNA(Glu) + NADP(+) = L-glutamyl-tRNA(Glu) + NADPH + H(+) [RHEA:12344]
  Evidence for the pathway: by sequence model
Step 2 of 2: Glutamate-1-semialdehyde 2,1-aminomutase, gene hemL (STM0202), UniProt P0CL07, EC 5.4.3.8
  (S)-4-amino-5-oxopentanoate = 5-aminolevulinate [RHEA:14265]
  Cofactors: pyridoxal 5'-phosphate
  Location: Cytoplasm

Sub-pathway: coproporphyrinogen-III from 5-aminolevulinate
Step 2 of 4: Porphobilinogen deaminase, gene hemC (STM3938), UniProt P0A1Q8, EC 2.5.1.61
  4 porphobilinogen + H2O = hydroxymethylbilane + 4 NH4(+) [RHEA:13185]
  Cofactors: dipyrromethane
Step 3 of 4: Uroporphyrinogen-III synthase, gene hemD (STM3937), UniProt Q9L6Q3, EC 4.2.1.75
  hydroxymethylbilane = uroporphyrinogen III + H2O [RHEA:18965]
  Function: Catalyzes cyclization of the linear tetrapyrrole, hydroxymethylbilane, to the macrocyclic uroporphyrinogen III.
Step 4 of 4: Uroporphyrinogen decarboxylase, gene hemE (STM4167), UniProt Q9L9I4, EC 4.1.1.37
  uroporphyrinogen III + 4 H(+) = coproporphyrinogen III + 4 CO2 [RHEA:19865]
  Location: Cytoplasm
  Function: Catalyzes the decarboxylation of four acetate groups of uroporphyrinogen-III to yield coproporphyrinogen-III.
  Evidence for the pathway: by sequence model

Sub-pathway: protoporphyrinogen-IX from coproporphyrinogen-III (AdoMet route)
Step 1 of 1: Oxygen-independent coproporphyrinogen III oxidase, gene hemN (STM4004), UniProt P0A1E1, EC 1.3.98.3
  coproporphyrinogen III + 2 S-adenosyl-L-methionine = protoporphyrinogen IX + 2 5'-deoxyadenosine + 2 L-methionine + 2 CO2 [RHEA:15425]
  Cofactors: [4Fe-4S] cluster
  Location: Cytoplasm
  Function: Involved in the heme biosynthesis. Catalyzes the anaerobic oxidative decarboxylation of propionate groups of rings A and B of coproporphyrinogen III to yield the vinyl groups in protoporphyrinogen IX.

Sub-pathway: protoporphyrinogen-IX from coproporphyrinogen-III (O2 route)
Step 1 of 1: Oxygen-dependent coproporphyrinogen-III oxidase, gene hemF (STM2451), UniProt P33771, EC 1.3.3.3
  coproporphyrinogen III + O2 + 2 H(+) = protoporphyrinogen IX + 2 CO2 + 2 H2O [RHEA:18257]
  Cofactors: a divalent metal cation
  Location: Cytoplasm
  Evidence for the pathway: by sequence model

Sub-pathway: protoporphyrin-IX from protoporphyrinogen-IX
Step 1 of 1: Protoporphyrinogen IX dehydrogenase [quinone], gene hemG (STM3987), UniProt Q9L6L1, EC 1.3.5.3
  protoporphyrinogen IX + 3 a menaquinone = protoporphyrin IX + 3 a menaquinol [RHEA:27409]
  protoporphyrinogen IX + 3 a ubiquinone = protoporphyrin IX + 3 a ubiquinol [RHEA:63936]
  protoporphyrinogen IX + 3 a quinone = protoporphyrin IX + 3 a quinol [RHEA:65032]
  Cofactors: FMN
  Location: Cell inner membrane; Peripheral membrane protein
  Function: Catalyzes the 6-electron oxidation of protoporphyrinogen IX to form protoporphyrin IX; under anaerobic conditions uses menaquinone as an electron acceptor, under aerobic condition uses ubiquinone as an electron acceptor.
  Evidence for the pathway: by sequence model

Pathway: protoporphyrin-IX biosynthesis (porphyrin-containing compound metabolism) in Salmonella typhimurium (strain LT2 / SGSC1412 / ATCC 700720).
